naltrindole
organism not stated, Comparative Toxicogenomics Database, MeSH C055382

Interactions in context:
- naltrindole binds to and results in decreased activity of OPRD1 protein (PMID 11520128, 12962910, 15778877)
